Reaction: [CysO sulfur-carrier protein]-Gly-NH-CH2-C(O)-S-L-Cys + H2O = [CysO sulfur-carrier protein]-C-terminal Gly-Gly + L-cysteine
Not balanced or not checked.
Compounds:
- [CysO sulfur-carrier protein]-Gly-NH-CH2-C(O)-S-L-Cys (MNXM1090441; rheaG:12207)
- H2O (WATER; mnx:WATER), H2O, charge 0, SMILES [H]O[H]
- [CysO sulfur-carrier protein]-C-terminal Gly-Gly (MNXM1090442; rheaG:12212)
- L-cysteine (MNXM738068; chebi:35235), C3H7NO2S, charge 0, SMILES [NH3+][C@@H](CS)C(=O)[O-]

The same reaction in each source database:
- Rhea: [CysO sulfur-carrier protein]-Gly-NH-CH2-C(O)-S-L-Cys + H2O = [CysO sulfur-carrier protein]-C-terminal Gly-Gly + L-cysteine + H(+)

Names: [CysO sulfur-carrier protein]-S-L-cysteine hydrolase
EC numbers: 3.13.1.6 ([CysO sulfur-carrier protein]-S-L-cysteine hydrolase)
Source identifiers: Rhea 48732
MetaNetX MNXR169274
